Organism: Homo sapiens

Steps in order:

Step 1: Oxidative damage to the AP site
The APEX1-bound AP (apurinic/apyrimidinic) 5'-deoxyribose phosphate at the single strand break (SSB) is susceptible to oxidative damage, and can be converted to tetrahydrofuran-like 1,2-dideoxyribose phosphate during base excision repair (BER) (Matsumoto et al. 1994, Klungland and Lindahl 1997).
Inputs: APEX1:SSB(AP->5'-dRP)-dsDNA
Outputs: APEX1:SSB(5'-ddRP)-dsDNA
Compartment: nucleoplasm
Where:
  APEX1:SSB(AP->5'-dRP)-dsDNA = complex of APEX1, SSB(AP->5'-dRP)-dsDNA
  APEX1:SSB(5'-ddRP)-dsDNA = complex of APEX1, SSB(5'-ddRP)-dsDNA
Evidence (PubMed): 9214649, 7915006
Follows, from another pathway: APEX1 mediates endonucleolytic cleavage at the 5' side of the AP site
Next: step 2

Step 2: Recruitment of POLB to oxidatively damaged AP site
APEX1 (APE1) bound to oxidatively damaged 5' AP (apurinic/apyrimidinic) dideoxyribose site (5'ddRP) recruits DNA polymerase beta (POLB) (Matsumoto et al. 1994, Klungland and Lindahl 1997, Bennett et al. 1997).
Inputs: POLB + APEX1:SSB(5'-ddRP)-dsDNA
Outputs: POLB:APEX1:SSB(5'ddRP)-dsDNA
Compartment: nucleoplasm
Where:
  POLB:APEX1:SSB(5'ddRP)-dsDNA = complex of POLB, APEX1:SSB(5'-ddRP)-dsDNA
Evidence (PubMed): 9207062, 9214649, 7915006
Next: step 3

Step 3: POLB incorporates the first 3' dNMP and displaces 5'ddRP at SSB site
DNA polymerase beta (POLB) cannot excise oxidatively damaged 5' AP (apurinic/apyrimidinic) dideoxyribose residue (5'ddRP) at the APEX1-generated single strand break (SSB). Instead, POLB incorporates the first nucleotide (dNMP) at the 3' end of the SSB, which displaces 5'ddRP (Podlutsky et al. 2001).
Inputs: POLB:APEX1:SSB(5'ddRP)-dsDNA + dNTP
Outputs: PPi + POLB:APEX1:SSB(3'dNMP-displaced 5'ddRP)-dsDNA
Compartment: nucleoplasm
Catalyst: POLB:APEX1:SSB(5'ddRP)-dsDNA, DNA-directed DNA polymerase activity (EC 2.7.7.7)
Where:
  dNTP = 2'-deoxyribonucleoside triphosphate
  POLB:APEX1:SSB(3'dNMP-displaced 5'ddRP)-dsDNA = complex of POLB, APEX1, SSB(3'dNMP-displaced 5'ddRP)-dsDNA
Evidence (PubMed): 11250913
Next: PCNA-Dependent Long Patch Base Excision Repair
Leads on, in another pathway, to: PARP1,PARP2 dimers and FEN1 bind POLB and displace APEX1 from damaged AP site; PCNA:POLD,POLE:RPA:RFC and FEN1 bind APEX1

Members (sub-pathways included) (25): ADPRS, APEX1, FEN1, LIG1, PARG, PARP1, PARP2, PCNA, POLB, POLD1, POLD2, POLD3, POLD4, POLE, POLE2, POLE3, POLE4, RFC1, RFC2, RFC3, RFC4, RFC5, RPA1, RPA2, RPA3

Name of the pathway: Resolution of AP sites via the multiple-nucleotide patch replacement pathway
Reactome R-HSA-110373; GO: base-excision repair, gap-filling (GO:0006287)

Parent pathway: Resolution of Abasic Sites (AP sites)
Child pathways:
- PCNA-Dependent Long Patch Base Excision Repair
- POLB-Dependent Long Patch Base Excision Repair

While the single nucleotide replacement pathway appears to facilitate the repair of most damaged bases, an alternative BER pathway is evoked when the structure of the 5'-terminal sugar phosphate is such that it cannot be cleaved through the AP lyase activity of DNA polymerase beta (POLB). Under these circumstances, a short stretch of residues containing the abasic site is excised and replaced (Dianov et al., 1999). Following DNA glycosylase-mediated cleavage of the damaged base, the endonuclease APEX1 is recruited to the site of damage where it cleaves the 5' side of the abasic deoxyribose residue, as in the single nucleotide replacement pathway. However, POLB then synthesizes the first replacement residue without prior cleavage of the 5'-terminal sugar phosphate, hence displacing this entity. Long-patch BER can be completed by continued POLB-mediated DNA strand displacement synthesis in the presence of PARP1 or PARP2, FEN1 and DNA ligase I (LIG1) (Prasad et al. 2001). When the PCNA-containing replication complex is available, as is the case with cells in the S-phase of the cell cycle, DNA strand displacement synthesis is catalyzed by DNA polymerase delta (POLD) or DNA polymerase epsilon (POLE) complexes, in the presence of PCNA, RPA, RFC, APEX1, FEN1 and LIG1 (Klungland and Lindahl 1997, Dianova et al. 2001). In both POLB-dependent and PCNA-dependent DNA displacement synthesis, the displaced DNA strand containing the abasic sugar phosphate creates a flap structure that is recognized and cleaved by the flap endonuclease FEN1. The replacement residues added by POLB or POLD/POLE are then ligated by the DNA ligase I (LIG1) (Klungland and Lindahl, 1997; Matsumoto et al., 1999).
Evidence (PubMed): 11440997, 10460157, 9214649, 10583946, 11601988, 10559261